Organism: Homo sapiens

Ligands in cell-cell communication lists:
1. Anandamide: listed by MetaLinksDB; metabolite inhibition

Receptor: KCNA2
Protein name: Potassium voltage-gated channel subfamily A member 2